HcpR regulon
Desulfohalobium retbaense DSM 5692, RegPrecise 3

Biological process: Nitrosative stress response
Effector: Nitric oxide
Regulator family: CRP
Regulator locus tag: Dret_1279
Regulog: HcpR - Desulfovibrionales
Regulator type: Transcription factor
Size: 3 genes in 3 operons
Method: comparative genomics reconstruction; positions are relative to the first gene's start codon

Regulated operons:
- Dret_2382. Site: TTTTGATGCAGGTCAAAG at -105 (score 5.7). Genes: Dret_2382: Cupin 2 conserved barrel domain protein.
- frdX. Site: ATTTGATCCGCGTCAAAG at -93 (score 5.3). Genes: frdX (Dret_1280): 4Fe-4S ferredoxin iron-sulfur binding domain protein.
- hcp. Site: TTTTGACTCAGGTCAAAG at -121 (score 6). Genes: hcp (Dret_2386): Hydroxylamine reductase (EC 1.7.-.-).
